Sdpr, serum deprivation response (Mus musculus)

Lipid-related gene in the LIPID MAPS Proteome Database (LMP004462). Gene ID 20324. UniProt Q63918.

Synonyms: -
Map Location: 1 C1.1 1
Function: May play a role in targeting PRKCA to caveolae.
Induction: Up-regulated in response to cardiac hypertrophy and in serum-starved but not in density-dependent growth-arrested NIH3T3 cells. Down-regulated within 6 hours after the addition of serum or epidermal growth factor to serum-starved cells.
Ptm: The N-terminus is blocked.
Similarity: Belongs to the PTRF/SDPR family.
Subcellular Location: Cytoplasm, cytosol {ECO:0000269 PubMed:18332105}. Membrane, caveola . Note=Colocalizes with CAV1 to caveolae.
Subunit: Binds to PRKCA in the presence of phosphatidylserine. Interacts with MURC; this augments the transactivation of NPPA by MURC (By similarity).
Tissue Specificity: Highly expressed in kidney, lung and heart, and expressed at lower levels in liver, spleen, thymus, stomach, intestine and uterus.
GO function: phosphatidylserine binding (ISS)
GO process: positive regulation of transcription from RNA polymerase II promoter (ISO)
GO component: cytoplasm (ISO); cytosol (ISS); membrane (IEA)
Domains: Cavin family